beta-lactamase class D OXA-114
KEGG ortholog K22335
Symbol: blaOXA-114
EC: 3.5.2.6

[Pathways]
  beta-Lactam resistance (map01501)

[Functional classification]
  KEGG Orthology (KO) > Brite Hierarchies > Protein families: signaling and cellular processes > Antimicrobial resistance genes
  Enzymes > 3. Hydrolases > 3.5  Acting on carbon-nitrogen bonds, other than peptide bonds > 3.5.2  In cyclic amides > 3.5.2.6  beta-lactamase
  Antimicrobial resistance genes > Gene variants > beta-Lactamase genes > Class D [MT]
  Antimicrobial resistance: KEGG signatures [br01600.html] > Signature KOs for antimicrobial resistance

[Cross-references]
  COG: COG2602
  GO: 0008800 0008658

[References]
  Doi Y et al. Characterization of a naturally occurring class D beta-lactamase from Achromobacter xylosoxidans. Antimicrob Agents Chemother 52:1952-6 (2008) doi:10.1128/AAC.01463-07
